The Bacterophage Dp-1 Holin (Dp-1 Holin) Family (TC 1.E.24)
===========================================================

Transporter Classification Database family. Class 1: Channels/Pores; subclass 1.E: Holins.

The genes coding for the lytic system of the pneumococcal phage, Dp-1, has been cloned and characterized (Sheehan et al., 1997). The lytic enzyme of this phage (Pal), an N-acetyl-muramoyl-L-alanine amidase, shows a modular organization similar to that described for the lytic enzymes of Streptococcus pneumoniae and its bacteriophages. The construction of chimeric enzymes between pneumococcus and bacteria (or phages) that belong to different Gram-positive families has shown that the interchange of functional domains switches enzyme specificity.

The holin of phage Dp-1 is 74 aas long with two probable TMSs (residues 12-32 and 39-57). It shows sequence similarity (30% identity) with a holin encoded within the genone of Enterococcus faecalis (Paulsen et al., 2003). Several Gram-positive bacteria and their phage also possess this family of holins, representatives of which are listed in the table.